probable transcriptional regulator (PA1403)

Organism: Pseudomonas aeruginosa PAO1
Location: Cytoplasmic
Specific function: DNA binding

Gene Ontology:
Function: DNA binding